CA6 homohexamer
Homo sapiens, CORUM

The extracellular CA6 homodimer can be purified e.g. from human milk or saliva. CA6 has been linked to specific processes in the mouth, namely bitter taste perception, dental caries, and maintenance of enamel pellicle, and implicated in several immunity-related phenomena. Most human carbonic anhydrases (except CA6, CA9 and CA12) exist in monomeric forms (PMID: 23137351). The protein produced for crystallization of human CA6 behaved as a dimer in the crystal structure (PMID: 35947329).

Synonyms: Carbonic anhydrase VI
Functions: detection of chemical stimulus involved in sensory perception of bitter taste; one-carbon metabolic process
Drugs: Clinically used compounds, such as acetazolamide, methazolamide, dichlorophenamide, dorzolamide, brinzolamide, topiramate, sulpiride, and indisulam, or the orphan drug benzolamide, show effective human CA6 inhibitory activity. Superior inhibitors are brinzolamide and sulpiride, the latter compound being also a CA6-selective inhibitor (PMID: 17228881). Using in vitro enzyme inhibition experiments, it was shown that ethoxzolamide inhibits the activity of the carbonic anhydrase 6 (PMID: 17228881).
Cell line: milk; saliva
Purification: affinity chromatography technology; molecular sieving
Reference: PMID 35947329

Subunits (1):
- CA6 (carbonic anhydrase 6): Carbonic anhydrase 6; 6 copies
